A compound

Properties:
  Formula: C15H26O
  Exact mass: 222.1984
  Mol weight: 222.37

Classification:
  Phytochemical compounds > Terpenoids > Sesquiterpenoids (C15) > Bisabolanes

Name of this compound: Patchouli alcohol
KEGG compound C09705

Cross-references:
  CAS: 5986-55-0
  PubChem: 11894
  KNApSAcK: C00003168
  NIKKAJI: J53.025E
